Pathway figure: Extravasation steps in melanoma brain metastasis
Paper: Insights into the Molecular Mechanisms Mediating Extravasation in Brain Metastasis of Breast Cancer, Melanoma, and Lung Cancer. Rama Alsabbagh, et al. Cancers (Basel). 2023 Apr;15(8). PMC10137309, F2
Automatic matches of the figure's words to Homo sapiens gene names (unchecked): S100A4, MMP2, MMP9, PLEKHA5, PLG, CCR4, CXCR3

Caption: Schematic representation of extravasation steps in melanoma brain metastasis. (A) Rolling and firm adhesion: During adhesion to BE, melanoma cells express VLA-4(Integrin α4β1), TGF-β1 (activate EndMT), and upregulate PI3K/AKT signaling pathway that enhance the adhesion of melanoma cells [74,75]. (B) Trans-endothelial migration: Disruption of endothelial junctions allows the TEM of melanoma cells. Melanoma cells release MMP2, MMP9, S100A4, and TGF-β1 that stimulates EndMT, which in turn reduces the expression of claudin-5 and VE-cadherin. Transmigrated melanoma cells trigger astrocytes to release IL-23, that in turn upregulates MMP2 in melanoma cells and facilitates TEM. Melanoma cells also release proteolytic enzymes to degrade a basement membrane, including serine proteases, seprase-uPAR complex, and HPSE-1 [109]. Other TEM mediators include PI3K/AKT, S100A4, PLEKHA5, plasminogen, MTf, CCR4, and TGF-β1 that activate EndMT, while CXCL10 secreted by activated astrocytes attracts the migration of melanoma cells toward astrocytes through the secreted CXCR3 [105,110,117,118]. Photo created with BioRender.com.
